Relations of Homo sapiens ENGASE in Recon X, through Pathway Commons
The pairs below are inferred automatically from reactions and complexes. Any citations are for those, not for the pair itself.

ENGASE catalyses a step that precedes the step catalysed by NAGK [PMID 10824116, 12114544]; NEU2 [PMID 10191093, 12114544]; NEU4 [PMID 10191093, 12114544]; RENBP [PMID 12114544, 12499362].
ENGASE controls production of aldehydo-N-acetyl-D-glucosamine [PMID 12114544].